# FMS-like tyrosine kinase 4
KEGG ortholog K05097
Symbol: FLT4, VEGFR3
EC: 2.7.10.1

## Pathways
* MAPK signaling pathway (map04010)
* Ras signaling pathway (map04014)
* Rap1 signaling pathway (map04015)
* Calcium signaling pathway (map04020)
* PI3K-Akt signaling pathway (map04151)
* Focal adhesion (map04510)
* Integrin signaling (map04518)
* Cadherin signaling (map04519)
* Pathways in cancer (map05200)
* Breast cancer (map05224)

## Diseases
* Lymphatic malformation (H00535)
* Lymphangioma (H01471)
* Infantile hemangioma (H01482)
* Congenital heart defects, multiple type (H02199)

## Functional classification
* KEGG Orthology (KO) > Brite Hierarchies > Protein families: metabolism > Protein kinases
* Enzymes > 2. Transferases > 2.7  Transferring phosphorus-containing groups > 2.7.10  Protein-tyrosine kinases > 2.7.10.1  receptor protein-tyrosine kinase
* Protein kinases > Receptor tyrosine kinases (RTK) > VEGFR family [OT]

## Genes in model organisms
* Homo sapiens (human): FLT4
* Mus musculus (house mouse): Flt4
* Rattus norvegicus (rat): Flt4
* Danio rerio (zebrafish): flt4

## References
* Galland F et al. Chromosomal localization of FLT4, a novel receptor-type tyrosine kinase gene. Genomics 13:475-8 (1992) PMID:1319394
